MNXR201821: reaction in the MetaNetX namespace

Reaction: propanoate [side 1] + 2 Na(+) [side 1] = propanoate [side 2] + 2 Na(+) [side 2]
Mass and charge balanced. Transport between compartments.
Compounds:
- propanoate (MNXM1094052; chebi:17272), C3H5O2, charge -1, SMILES CCC(=O)[O-]
- Na(+) (MNXM27; chebi:29101), Na, charge 1, SMILES [Na+]

The same reaction in each source database:
- Rhea 72939: propanoate(out) + 2 Na(+)(out) = propanoate(in) + 2 Na(+)(in)
